Organism: Homo sapiens
Assembly: Homotrimer

Components:
- FMN (CHEBI:17621), 3 copies
- PPCDC (Phosphopantothenoylcysteine decarboxylase, UniProt Q96CD2), 3 copies

EC: 4.1.1.36
Rhea reactions: RHEA:16793
Reactome: R-HSA-196828
PDB structures: 1QZU
Evidence: physical interaction evidence used in manual assertion (ECO:0000353); intact:EBI-11683768
References: PMID 14501115, PMID 26514574

Complex: Phosphopantothenoylcysteine decarboxylase complex
Complex Portal accession: CPX-26563
Also called: COAC; CoA caroxylase complex

Catalyzes decarboxylation of 4'-phosphopantothenoylcysteine to yield 4'-phosphopantetheine; the third step in the biosynthesis of Coenzyme A (CoA). The synthesis of CoA involves the phosphorylation of pantothenate (vitamin B5) to 4'-phosphopantothenate, to which a cysteine is then added to form 4'-phospho-N-pantothenoylcysteine (PCC). PPC is decarboxylated to 4'-phosphopantetheine by phosphopantothenoylcysteine decarboxylase (this complex). 4'-phosphopantetheine is adenylylated to form dephospho-CoA which is then phosphorylated to form coenzyme A.

Properties: Complex is a homotrimer with three active sites formed at the interaction interfaces with the two essential catalytical residues in an arrangement, such that the Histidine required in oxidative decarboxylation (step 1 of CoA biosynthesis) and the Cysteine required for reaction intermediate reduction (step 2 of CoA biosynthesis) lie on opposite ends of the active site with each adjacent protomer donating one of the residues.

Gene Ontology: FMN binding (GO:0010181); phosphopantothenoylcysteine decarboxylase activity (GO:0004633); phosphopantothenoylcysteine decarboxylase complex (GO:0071513); coenzyme A biosynthetic process (GO:0015937)